Curated chemical-gene interactions, Comparative Toxicogenomics Database (part 1 of 3)
Organism: Gadus morhua

The compound results in decreased expression of mRNA:
- ADAMTS5, ADMA, AFAP1L1A, AOC2, BICC1A, CH25H, COL12A1A, DRAM1, DSPA, DTX3, FN1A, FRMD6, GPX3, HIVEP1, HIVEP2A, MMP14B, NACC2, PDE4B, PI15A, PLAUA, PTGS2B, PTX3B, RAB37, RNF19B, SGK1, STEAP4, TFA, TMEM100, TNFAIP3, TNIP1 (PMID 33138996)

The compound results in increased expression of mRNA:
- BMP4, CFAP57, TNFAIP6 (PMID 33138996)

The compound affects the expression of mRNA:
- C7B, FIBINB, LECT2L (PMID 33138996)

Interactions in context:
- [perfluorooctane sulfonic acid co-treated with the compound co-treated with perfluoro-n-nonanoic acid] results in decreased expression of AATKB mRNA (PMID 33138996)
- [perfluorooctane sulfonic acid co-treated with the compound co-treated with perfluoro-n-nonanoic acid] results in increased expression of ABAT mRNA (PMID 33138996)
- [perfluorooctane sulfonic acid co-treated with the compound co-treated with perfluoro-n-nonanoic acid] results in increased expression of ABLIM1A mRNA (PMID 33138996)
- [perfluorooctane sulfonic acid co-treated with the compound co-treated with perfluoro-n-nonanoic acid] results in increased expression of ADAM15 mRNA (PMID 33138996)
- [perfluorooctane sulfonic acid co-treated with the compound co-treated with perfluoro-n-nonanoic acid] results in increased expression of ADAM8B mRNA (PMID 33138996)
- [perfluorooctane sulfonic acid co-treated with the compound co-treated with perfluoro-n-nonanoic acid] results in increased expression of ADAMTS20 mRNA (PMID 33138996)
- [perfluorooctane sulfonic acid co-treated with the compound co-treated with perfluoro-n-nonanoic acid] results in increased expression of ADAMTSL3 mRNA (PMID 33138996)
- [perfluorooctane sulfonic acid co-treated with the compound co-treated with perfluoro-n-nonanoic acid] results in increased expression of ADAMTSL5 mRNA (PMID 33138996)
- [perfluorooctane sulfonic acid co-treated with the compound co-treated with perfluoro-n-nonanoic acid] results in increased expression of ADCY6B mRNA (PMID 33138996)
- [perfluorooctane sulfonic acid co-treated with the compound co-treated with perfluoro-n-nonanoic acid] results in increased expression of AFAP1L1A mRNA (PMID 33138996)
- [perfluorooctane sulfonic acid co-treated with the compound co-treated with perfluoro-n-nonanoic acid] results in increased expression of AGTR2 mRNA (PMID 33138996)
- [perfluorooctane sulfonic acid co-treated with the compound co-treated with perfluoro-n-nonanoic acid] results in decreased expression of AHCTF1 mRNA (PMID 33138996)
- [perfluorooctane sulfonic acid co-treated with the compound co-treated with perfluoro-n-nonanoic acid] results in increased expression of ALAS2 mRNA (PMID 33138996)
- [perfluorooctane sulfonic acid co-treated with the compound co-treated with perfluoro-n-nonanoic acid] results in increased expression of ALDH1A3 mRNA (PMID 33138996)
- [perfluorooctane sulfonic acid co-treated with the compound co-treated with perfluoro-n-nonanoic acid] results in increased expression of ALDOCB mRNA (PMID 33138996)
- [perfluorooctane sulfonic acid co-treated with the compound co-treated with perfluoro-n-nonanoic acid] results in decreased expression of ALG11 mRNA (PMID 33138996)
- [perfluorooctane sulfonic acid co-treated with the compound co-treated with perfluoro-n-nonanoic acid] results in decreased expression of ANAPC2 mRNA (PMID 33138996)
- [perfluorooctane sulfonic acid co-treated with the compound co-treated with perfluoro-n-nonanoic acid] results in increased expression of ANGPTL4 mRNA (PMID 33138996)
- [perfluorooctane sulfonic acid co-treated with the compound co-treated with perfluoro-n-nonanoic acid] results in decreased expression of ANKHD1 mRNA (PMID 33138996)
- [perfluorooctane sulfonic acid co-treated with the compound co-treated with perfluoro-n-nonanoic acid] results in decreased expression of ANKRD12 mRNA (PMID 33138996)
- [perfluorooctane sulfonic acid co-treated with the compound co-treated with perfluoro-n-nonanoic acid] results in increased expression of ANKRD1A mRNA (PMID 33138996)
- [perfluorooctane sulfonic acid co-treated with the compound co-treated with perfluoro-n-nonanoic acid] results in increased expression of ANXA13 mRNA (PMID 33138996)
- [perfluorooctane sulfonic acid co-treated with the compound co-treated with perfluoro-n-nonanoic acid] results in increased expression of ANXA1A mRNA (PMID 33138996)
- [perfluorooctane sulfonic acid co-treated with the compound co-treated with perfluoro-n-nonanoic acid] results in increased expression of ANXA2A mRNA (PMID 33138996)
- [perfluorooctane sulfonic acid co-treated with the compound co-treated with perfluoro-n-nonanoic acid] results in increased expression of ANXA2B mRNA (PMID 33138996)
- [perfluorooctane sulfonic acid co-treated with the compound co-treated with perfluoro-n-nonanoic acid] results in increased expression of ANXA5B mRNA (PMID 33138996)
- [perfluorooctane sulfonic acid co-treated with the compound co-treated with perfluoro-n-nonanoic acid] results in increased expression of APLP1 mRNA (PMID 33138996)
- [perfluorooctane sulfonic acid co-treated with the compound co-treated with perfluoro-n-nonanoic acid] results in increased expression of APLP2 mRNA (PMID 33138996)
- [perfluorooctane sulfonic acid co-treated with the compound co-treated with perfluoro-n-nonanoic acid] results in increased expression of APOEB mRNA (PMID 33138996)
- [perfluorooctane sulfonic acid co-treated with the compound co-treated with perfluoro-n-nonanoic acid] results in decreased expression of ARHGAP45B mRNA (PMID 33138996)
- [perfluorooctane sulfonic acid co-treated with the compound co-treated with perfluoro-n-nonanoic acid] results in decreased expression of ARHGEF28 mRNA (PMID 33138996)
- [perfluorooctane sulfonic acid co-treated with the compound co-treated with perfluoro-n-nonanoic acid] results in increased expression of ARMC3 mRNA (PMID 33138996)
- [perfluorooctane sulfonic acid co-treated with the compound co-treated with perfluoro-n-nonanoic acid] results in increased expression of ARSJ mRNA (PMID 33138996)
- [perfluorooctane sulfonic acid co-treated with the compound co-treated with perfluoro-n-nonanoic acid] results in increased expression of ATF3 mRNA (PMID 33138996)
- [perfluorooctane sulfonic acid co-treated with the compound co-treated with perfluoro-n-nonanoic acid] results in increased expression of ATP1B1A mRNA (PMID 33138996)
- [perfluorooctane sulfonic acid co-treated with the compound co-treated with perfluoro-n-nonanoic acid] results in increased expression of ATP2B2 mRNA (PMID 33138996)
- [perfluorooctane sulfonic acid co-treated with the compound co-treated with perfluoro-n-nonanoic acid] results in decreased expression of ATP2C1 mRNA (PMID 33138996)
- [perfluorooctane sulfonic acid co-treated with the compound co-treated with perfluoro-n-nonanoic acid] results in decreased expression of ATP8A2 mRNA (PMID 33138996)
- [perfluorooctane sulfonic acid co-treated with the compound co-treated with perfluoro-n-nonanoic acid] results in increased expression of AXIN2 mRNA (PMID 33138996)
- [perfluorooctane sulfonic acid co-treated with the compound co-treated with perfluoro-n-nonanoic acid] results in increased expression of AXL mRNA (PMID 33138996)
- [perfluorooctane sulfonic acid co-treated with the compound co-treated with perfluoro-n-nonanoic acid] results in increased expression of B3GAT1 mRNA (PMID 33138996)
- [perfluorooctane sulfonic acid co-treated with the compound co-treated with perfluoro-n-nonanoic acid] results in increased expression of BAG2 mRNA (PMID 33138996)
- [perfluorooctane sulfonic acid co-treated with the compound co-treated with perfluoro-n-nonanoic acid] results in increased expression of BAG3 mRNA (PMID 33138996)
- [perfluorooctane sulfonic acid co-treated with the compound co-treated with perfluoro-n-nonanoic acid] results in increased expression of BCAM mRNA (PMID 33138996)
- [perfluorooctane sulfonic acid co-treated with the compound co-treated with perfluoro-n-nonanoic acid] results in increased expression of BCAR1 mRNA (PMID 33138996)
- [perfluorooctane sulfonic acid co-treated with the compound co-treated with perfluoro-n-nonanoic acid] results in decreased expression of BICRA mRNA (PMID 33138996)
- [perfluorooctane sulfonic acid co-treated with the compound co-treated with perfluoro-n-nonanoic acid] results in increased expression of BMP4 mRNA (PMID 33138996)
- [perfluorooctane sulfonic acid co-treated with the compound co-treated with perfluoro-n-nonanoic acid] results in increased expression of BNC1 mRNA (PMID 33138996)
- [perfluorooctane sulfonic acid co-treated with the compound co-treated with perfluoro-n-nonanoic acid] results in decreased expression of BRPF3B mRNA (PMID 33138996)
- [perfluorooctane sulfonic acid co-treated with the compound co-treated with perfluoro-n-nonanoic acid] results in increased expression of C7A mRNA (PMID 33138996)
- [perfluorooctane sulfonic acid co-treated with the compound co-treated with perfluoro-n-nonanoic acid] results in increased expression of CA4B mRNA (PMID 33138996)
- [perfluorooctane sulfonic acid co-treated with the compound co-treated with perfluoro-n-nonanoic acid] results in increased expression of CACNA1FB mRNA (PMID 33138996)
- [perfluorooctane sulfonic acid co-treated with the compound co-treated with perfluoro-n-nonanoic acid] results in increased expression of CACNB2 mRNA (PMID 33138996)
- [perfluorooctane sulfonic acid co-treated with the compound co-treated with perfluoro-n-nonanoic acid] results in increased expression of CAPN2B mRNA (PMID 33138996)
- [perfluorooctane sulfonic acid co-treated with the compound co-treated with perfluoro-n-nonanoic acid] results in increased expression of CAPNS1 mRNA (PMID 33138996)
- [perfluorooctane sulfonic acid co-treated with the compound co-treated with perfluoro-n-nonanoic acid] results in increased expression of CARHSP1 mRNA (PMID 33138996)
- [perfluorooctane sulfonic acid co-treated with the compound co-treated with perfluoro-n-nonanoic acid] results in increased expression of CAV1 mRNA (PMID 33138996)
- [perfluorooctane sulfonic acid co-treated with the compound co-treated with perfluoro-n-nonanoic acid] results in increased expression of CAV2 mRNA (PMID 33138996)
- [perfluorooctane sulfonic acid co-treated with the compound co-treated with perfluoro-n-nonanoic acid] results in increased expression of CAVIN1B mRNA (PMID 33138996)
- [perfluorooctane sulfonic acid co-treated with the compound co-treated with perfluoro-n-nonanoic acid] results in increased expression of CBFB mRNA (PMID 33138996)
- [perfluorooctane sulfonic acid co-treated with the compound co-treated with perfluoro-n-nonanoic acid] results in increased expression of CCDC85B mRNA (PMID 33138996)
- [perfluorooctane sulfonic acid co-treated with the compound co-treated with perfluoro-n-nonanoic acid] results in increased expression of CCN1 mRNA (PMID 33138996)
- [perfluorooctane sulfonic acid co-treated with the compound co-treated with perfluoro-n-nonanoic acid] results in increased expression of CCND2A mRNA (PMID 33138996)
- [perfluorooctane sulfonic acid co-treated with the compound co-treated with perfluoro-n-nonanoic acid] results in increased expression of CD151 mRNA (PMID 33138996)
- [perfluorooctane sulfonic acid co-treated with the compound co-treated with perfluoro-n-nonanoic acid] results in increased expression of CD81A mRNA (PMID 33138996)
- [perfluorooctane sulfonic acid co-treated with the compound co-treated with perfluoro-n-nonanoic acid] results in increased expression of CD82B mRNA (PMID 33138996)
- [perfluorooctane sulfonic acid co-treated with the compound co-treated with perfluoro-n-nonanoic acid] results in increased expression of CD9A mRNA (PMID 33138996)
- [perfluorooctane sulfonic acid co-treated with the compound co-treated with perfluoro-n-nonanoic acid] results in increased expression of CDAB mRNA (PMID 33138996)
- [perfluorooctane sulfonic acid co-treated with the compound co-treated with perfluoro-n-nonanoic acid] results in increased expression of CDC42EP5 mRNA (PMID 33138996)
- [perfluorooctane sulfonic acid co-treated with the compound co-treated with perfluoro-n-nonanoic acid] results in increased expression of CDH13 mRNA (PMID 33138996)
- [perfluorooctane sulfonic acid co-treated with the compound co-treated with perfluoro-n-nonanoic acid] results in decreased expression of CDK12 mRNA (PMID 33138996)
- [perfluorooctane sulfonic acid co-treated with the compound co-treated with perfluoro-n-nonanoic acid] results in increased expression of CDON mRNA (PMID 33138996)
- [perfluorooctane sulfonic acid co-treated with the compound co-treated with perfluoro-n-nonanoic acid] results in increased expression of CEBPB mRNA (PMID 33138996)
- [perfluorooctane sulfonic acid co-treated with the compound co-treated with perfluoro-n-nonanoic acid] results in increased expression of CEBPD mRNA (PMID 33138996)
- [perfluorooctane sulfonic acid co-treated with the compound co-treated with perfluoro-n-nonanoic acid] results in decreased expression of CEP152 mRNA (PMID 33138996)
- [perfluorooctane sulfonic acid co-treated with the compound co-treated with perfluoro-n-nonanoic acid] results in decreased expression of CEP170B mRNA (PMID 33138996)
- [perfluorooctane sulfonic acid co-treated with the compound co-treated with perfluoro-n-nonanoic acid] results in decreased expression of CEP192 mRNA (PMID 33138996)
- [perfluorooctane sulfonic acid co-treated with the compound co-treated with perfluoro-n-nonanoic acid] results in increased expression of CFAP36 mRNA (PMID 33138996)
- [perfluorooctane sulfonic acid co-treated with the compound co-treated with perfluoro-n-nonanoic acid] results in increased expression of CFTR mRNA (PMID 33138996)
- [perfluorooctane sulfonic acid co-treated with the compound co-treated with perfluoro-n-nonanoic acid] results in decreased expression of CGNB mRNA (PMID 33138996)
- [perfluorooctane sulfonic acid co-treated with the compound co-treated with perfluoro-n-nonanoic acid] results in decreased expression of CHD7 mRNA (PMID 33138996)
- [perfluorooctane sulfonic acid co-treated with the compound co-treated with perfluoro-n-nonanoic acid] results in decreased expression of CHD9 mRNA (PMID 33138996)
- [perfluorooctane sulfonic acid co-treated with the compound co-treated with perfluoro-n-nonanoic acid] results in increased expression of CMKLR1 mRNA (PMID 33138996)
- [perfluorooctane sulfonic acid co-treated with the compound co-treated with perfluoro-n-nonanoic acid] results in increased expression of CMTM4 mRNA (PMID 33138996)
- [perfluorooctane sulfonic acid co-treated with the compound co-treated with perfluoro-n-nonanoic acid] results in decreased expression of CNOT4A mRNA (PMID 33138996)
- [perfluorooctane sulfonic acid co-treated with the compound co-treated with perfluoro-n-nonanoic acid] results in increased expression of CNTD1 mRNA (PMID 33138996)
- [perfluorooctane sulfonic acid co-treated with the compound co-treated with perfluoro-n-nonanoic acid] results in increased expression of COL1A1A mRNA (PMID 33138996)
- [perfluorooctane sulfonic acid co-treated with the compound co-treated with perfluoro-n-nonanoic acid] results in increased expression of COL5A1 mRNA (PMID 33138996)
- [perfluorooctane sulfonic acid co-treated with the compound co-treated with perfluoro-n-nonanoic acid] results in increased expression of COL5A2A mRNA (PMID 33138996)
- [perfluorooctane sulfonic acid co-treated with the compound co-treated with perfluoro-n-nonanoic acid] results in increased expression of COL6A1 mRNA (PMID 33138996)
- [perfluorooctane sulfonic acid co-treated with the compound co-treated with perfluoro-n-nonanoic acid] results in increased expression of COMTD1 mRNA (PMID 33138996)
- [perfluorooctane sulfonic acid co-treated with the compound co-treated with perfluoro-n-nonanoic acid] results in increased expression of CORO2BB mRNA (PMID 33138996)
- [perfluorooctane sulfonic acid co-treated with the compound co-treated with perfluoro-n-nonanoic acid] results in increased expression of COTL1 mRNA (PMID 33138996)
- [perfluorooctane sulfonic acid co-treated with the compound co-treated with perfluoro-n-nonanoic acid] results in increased expression of CPNE4B mRNA (PMID 33138996)
- [perfluorooctane sulfonic acid co-treated with the compound co-treated with perfluoro-n-nonanoic acid] results in increased expression of CPS1 mRNA (PMID 33138996)
- [perfluorooctane sulfonic acid co-treated with the compound co-treated with perfluoro-n-nonanoic acid] results in increased expression of CRABP2B mRNA (PMID 33138996)
- [perfluorooctane sulfonic acid co-treated with the compound co-treated with perfluoro-n-nonanoic acid] results in increased expression of CREB5 mRNA (PMID 33138996)
- [perfluorooctane sulfonic acid co-treated with the compound co-treated with perfluoro-n-nonanoic acid] results in increased expression of CRHR2 mRNA (PMID 33138996)
- [perfluorooctane sulfonic acid co-treated with the compound co-treated with perfluoro-n-nonanoic acid] results in increased expression of CRISPLD2 mRNA (PMID 33138996)
- [perfluorooctane sulfonic acid co-treated with the compound co-treated with perfluoro-n-nonanoic acid] results in increased expression of CRTAP mRNA (PMID 33138996)
- [perfluorooctane sulfonic acid co-treated with the compound co-treated with perfluoro-n-nonanoic acid] results in increased expression of CSRP1A mRNA (PMID 33138996)
- [perfluorooctane sulfonic acid co-treated with the compound co-treated with perfluoro-n-nonanoic acid] results in increased expression of CSRP1B mRNA (PMID 33138996)
- [perfluorooctane sulfonic acid co-treated with the compound co-treated with perfluoro-n-nonanoic acid] results in increased expression of CTSBB mRNA (PMID 33138996)
- [perfluorooctane sulfonic acid co-treated with the compound co-treated with perfluoro-n-nonanoic acid] results in increased expression of CTSK mRNA (PMID 33138996)
- [perfluorooctane sulfonic acid co-treated with the compound co-treated with perfluoro-n-nonanoic acid] results in increased expression of CXCL14 mRNA (PMID 33138996)
- [perfluorooctane sulfonic acid co-treated with the compound co-treated with perfluoro-n-nonanoic acid] results in increased expression of CYB5R2 mRNA (PMID 33138996)
- [perfluorooctane sulfonic acid co-treated with the compound co-treated with perfluoro-n-nonanoic acid] results in increased expression of CYP11A1.2 mRNA (PMID 33138996)
- [perfluorooctane sulfonic acid co-treated with the compound co-treated with perfluoro-n-nonanoic acid] results in increased expression of CYP19A1A mRNA (PMID 33138996)
- [Ethinyl Estradiol co-treated with Chlorpyrifos co-treated with Diethylhexyl Phthalate co-treated with the compound] results in decreased expression of CYP24A1 mRNA (PMID 27388235)
- [perfluorooctane sulfonic acid co-treated with the compound co-treated with perfluoro-n-nonanoic acid] results in increased expression of DAG1 mRNA (PMID 33138996)
- [perfluorooctane sulfonic acid co-treated with the compound co-treated with perfluoro-n-nonanoic acid] results in increased expression of DAO.2 mRNA (PMID 33138996)
- [perfluorooctane sulfonic acid co-treated with the compound co-treated with perfluoro-n-nonanoic acid] results in increased expression of DFFB mRNA (PMID 33138996)
- [perfluorooctane sulfonic acid co-treated with the compound co-treated with perfluoro-n-nonanoic acid] results in increased expression of DGKAA mRNA (PMID 33138996)
- [perfluorooctane sulfonic acid co-treated with the compound co-treated with perfluoro-n-nonanoic acid] results in increased expression of DGKH mRNA (PMID 33138996)
- [perfluorooctane sulfonic acid co-treated with the compound co-treated with perfluoro-n-nonanoic acid] results in decreased expression of DHX57 mRNA (PMID 33138996)
- [perfluorooctane sulfonic acid co-treated with the compound co-treated with perfluoro-n-nonanoic acid] results in increased expression of DHX58 mRNA (PMID 33138996)
- [perfluorooctane sulfonic acid co-treated with the compound co-treated with perfluoro-n-nonanoic acid] results in increased expression of DLC1 mRNA (PMID 33138996)
- [perfluorooctane sulfonic acid co-treated with the compound co-treated with perfluoro-n-nonanoic acid] results in increased expression of DMC1 mRNA (PMID 33138996)
- [perfluorooctane sulfonic acid co-treated with the compound co-treated with perfluoro-n-nonanoic acid] results in increased expression of DNAH2 mRNA (PMID 33138996)
- [perfluorooctane sulfonic acid co-treated with the compound co-treated with perfluoro-n-nonanoic acid] results in increased expression of DNAJB4 mRNA (PMID 33138996)
- [perfluorooctane sulfonic acid co-treated with the compound co-treated with perfluoro-n-nonanoic acid] results in increased expression of DNAJB6B mRNA (PMID 33138996)
- [perfluorooctane sulfonic acid co-treated with the compound co-treated with perfluoro-n-nonanoic acid] results in increased expression of DNMT3BB.1 mRNA (PMID 33138996)
- [perfluorooctane sulfonic acid co-treated with the compound co-treated with perfluoro-n-nonanoic acid] results in decreased expression of DOP1B mRNA (PMID 33138996)
- [perfluorooctane sulfonic acid co-treated with the compound co-treated with perfluoro-n-nonanoic acid] results in increased expression of DPEP1 mRNA (PMID 33138996)
- [perfluorooctane sulfonic acid co-treated with the compound co-treated with perfluoro-n-nonanoic acid] results in increased expression of DPYSL3 mRNA (PMID 33138996)
- [perfluorooctane sulfonic acid co-treated with the compound co-treated with perfluoro-n-nonanoic acid] results in increased expression of DSPA mRNA (PMID 33138996)
- [perfluorooctane sulfonic acid co-treated with the compound co-treated with perfluoro-n-nonanoic acid] results in increased expression of DVL1A mRNA (PMID 33138996)
- [perfluorooctane sulfonic acid co-treated with the compound co-treated with perfluoro-n-nonanoic acid] results in decreased expression of E2F8 mRNA (PMID 33138996)
- [perfluorooctane sulfonic acid co-treated with the compound co-treated with perfluoro-n-nonanoic acid] results in increased expression of EHD2B mRNA (PMID 33138996)
- [perfluorooctane sulfonic acid co-treated with the compound co-treated with perfluoro-n-nonanoic acid] results in decreased expression of EHMT1B mRNA (PMID 33138996)
- [perfluorooctane sulfonic acid co-treated with the compound co-treated with perfluoro-n-nonanoic acid] results in increased expression of ELMO3 mRNA (PMID 33138996)
- [perfluorooctane sulfonic acid co-treated with the compound co-treated with perfluoro-n-nonanoic acid] results in increased expression of EMP3B mRNA (PMID 33138996)
- [perfluorooctane sulfonic acid co-treated with the compound co-treated with perfluoro-n-nonanoic acid] results in increased expression of ENPP6 mRNA (PMID 33138996)
- [perfluorooctane sulfonic acid co-treated with the compound co-treated with perfluoro-n-nonanoic acid] results in increased expression of EPDL1 mRNA (PMID 33138996)
- [perfluorooctane sulfonic acid co-treated with the compound co-treated with perfluoro-n-nonanoic acid] results in increased expression of EPHA3 mRNA (PMID 33138996)
- [perfluorooctane sulfonic acid co-treated with the compound co-treated with perfluoro-n-nonanoic acid] results in increased expression of EPHX4 mRNA (PMID 33138996)
- [perfluorooctane sulfonic acid co-treated with the compound co-treated with perfluoro-n-nonanoic acid] results in increased expression of ESYT1B mRNA (PMID 33138996)
- [perfluorooctane sulfonic acid co-treated with the compound co-treated with perfluoro-n-nonanoic acid] results in increased expression of ETS2 mRNA (PMID 33138996)
- [perfluorooctane sulfonic acid co-treated with the compound co-treated with perfluoro-n-nonanoic acid] results in increased expression of EVLB mRNA (PMID 33138996)
- [perfluorooctane sulfonic acid co-treated with the compound co-treated with perfluoro-n-nonanoic acid] results in increased expression of EZH1 mRNA (PMID 33138996)
- [perfluorooctane sulfonic acid co-treated with the compound co-treated with perfluoro-n-nonanoic acid] results in increased expression of F13A1B mRNA (PMID 33138996)
- [perfluorooctane sulfonic acid co-treated with the compound co-treated with perfluoro-n-nonanoic acid] results in increased expression of F3A mRNA (PMID 33138996)
- [Ethinyl Estradiol co-treated with Chlorpyrifos co-treated with Diethylhexyl Phthalate co-treated with the compound] results in increased expression of FABP1 mRNA (PMID 27388235)
- [perfluorooctane sulfonic acid co-treated with the compound co-treated with perfluoro-n-nonanoic acid] results in increased expression of FABP4A mRNA (PMID 33138996)
- [perfluorooctane sulfonic acid co-treated with the compound co-treated with perfluoro-n-nonanoic acid] results in increased expression of FADS6 mRNA (PMID 33138996)
- [perfluorooctane sulfonic acid co-treated with the compound co-treated with perfluoro-n-nonanoic acid] results in decreased expression of FARP2 mRNA (PMID 33138996)
- [perfluorooctane sulfonic acid co-treated with the compound co-treated with perfluoro-n-nonanoic acid] results in decreased expression of FAXCA mRNA (PMID 33138996)
- [perfluorooctane sulfonic acid co-treated with the compound co-treated with perfluoro-n-nonanoic acid] results in increased expression of FBLN1 mRNA (PMID 33138996)
- [perfluorooctane sulfonic acid co-treated with the compound co-treated with perfluoro-n-nonanoic acid] results in increased expression of FBXO36B mRNA (PMID 33138996)
- [perfluorooctane sulfonic acid co-treated with the compound co-treated with perfluoro-n-nonanoic acid] results in increased expression of FERMT1 mRNA (PMID 33138996)
- [perfluorooctane sulfonic acid co-treated with the compound co-treated with perfluoro-n-nonanoic acid] results in increased expression of FGF2 mRNA (PMID 33138996)
- [perfluorooctane sulfonic acid co-treated with the compound co-treated with perfluoro-n-nonanoic acid] results in increased expression of FGL2A mRNA (PMID 33138996)

Compound: perfluorooctanoic acid (MeSH C023036)
